6-phosphofructo-2-kinase/fructose-2,6-bisphosphatase 1 (PFKFB1, UniProt P16118)

Organism: Homo sapiens
EC: 2.7.1.105; 3.1.3.46
Copies in the complex: 2

Reactions catalysed
D-Fructose 2,6-bisphosphate + Water => Fructose 6-phosphate + Phosphate

Function
Synthesis and degradation of fructose 2,6-bisphosphate.